# arabidiol synthase
EC 4.2.1.124
Class: Lyases > Carbon-oxygen lyases > Hydro-lyases
Systematic name: (3S)-2,3-epoxy-2,3-dihydrosqualene hydro-lyase (arabidiol-forming)
Also called: PEN1 (gene name); (S)-squalene-2,3-epoxide hydro-lyase (arabidiol forming)

## Reaction
arabidiol = (3S)-2,3-epoxy-2,3-dihydrosqualene + H2O

## Reactions in KEGG
Arabidiol <=> (S)-2,3-Epoxysqualene + H2O (R09700)

## Substrates
arabidiol

## Products
(3S)-2,3-epoxy-2,3-dihydrosqualene; H2O

## Pathways
Sesquiterpenoid and triterpenoid biosynthesis (map00909)
Biosynthesis of secondary metabolites (map01110)

## Comment
The reaction occurs in the reverse direction.

## Orthologs
arabidiol synthase (PEN1, K15823): Arabidopsis PEN1

## History
EC 4.2.1.124 created 2011

## References
Xiang T et al. A new triterpene synthase from Arabidopsis thaliana produces a tricyclic triterpene with two hydroxyl groups. Org Lett 8:2835-8 (2006) PMID:16774269
